Compound: Methylripariochromene A
KEGG compound C09015

Properties:
Formula: C15H18O4
Exact mass: 262.1205
Mol weight: 262.30

Cross-references:
CAS: 20819-46-9
PubChem: 11207
ChEBI: 6891
KNApSAcK: C00002437
NIKKAJI: J83.031C
